Candidate Homo sapiens genes, from OCR of the figure and alias matching: ABCB1, ABCG2, ABCC2, ABCC1, ABCC10, ABCC3, SLC19A1, FPGS, GGH, GART, PPAT, ATIC, DHFR, MTHFR, TYMS

Caption: Key molecules and derivatives of the pathway are denoted as yellow ovals; transporter proteins and regulatory enzymes as blue rectangles. The examined genes are shown in brackets with red italics near the name of the encoded proteins. MTX: methotrexate; PG-MTX: methotrexate polyglutamates; DHF: dihydrofolate; THF: tetrahydrofolate; FPGS: folylpolyglutamate synthetase; DHFR: dihydrofolate reductase; MTHFR: 5,10-methylenetetrahydrofolate reductase; TYMS: thymidylate synthetase; PPAT: phosphoribosyl pyrophosphate amidotransferase; GART: glycinamide ribonucleotide formyltransferase; ATIC: 5-aminoimidazole-4-carboxamide ribonucleotide formyltransferase; GGH: gamma-glutamyl hydrolase; SLC19A1: solute carrier family 19, member 1; NR1I2: nuclear receptor subfamily 1, group I, member 2; ABC transporters: ATP-binding cassette transporters.
Paper: Pharmacogenetic analysis of high-dose methotrexate treatment in children with osteosarcoma. Marta Hegyi, et al. Oncotarget. 2017 Feb 7;8(6):9388-9398. PMC5354739, Figure 1
Pathway figure: Pharmacogenetic analysis of high-dose methotrexate treatment in children with osteosarcoma
